Reaction: 2 a reduced [NrfB protein] (MNXM1089862) [side 1] + a menaquinone (MNXM732747) [side 2] = 2 an oxidized [NrfB protein] (MNXM1089866) [side 1] + a menaquinol (MNXM736185) [side 2]
Not balanced or not checked. Transport between compartments.

The same reaction in each source database:
- MetaCyc: a menaquinol [inside] + 2 an oxidized [NrfB protein] [outside] => a menaquinone [inside] + 2 a reduced [NrfB protein] [outside] + 2 H+ [outside]

Names: quinol--cytochrome-c reductase
EC numbers: 7.1.1.8 (quinol--cytochrome-c reductase)
Source identifiers: MetaCyc RXN-18604
MetaNetX MNXR164000
